E3 ubiquitin ligase: RNF182 (ring finger protein 182)
Species: Homo sapiens
Database: UbiBrowser, known E3 ligase substrates
Description: E3 family: RING

Substrates (2):
- ATP6V0C (ATPase H+ transporting V0 subunit c): A novel brain-enriched E3 ubiquitin ligase RNF182 is up regulated in the brains of Alzheimer's patients and targets ATP6V0C for degradation; PMID 18298843
- RELA (RELA proto-oncogene, NF-kB subunit): The E3 ubiquitin ligase RNF182 inhibits TLR-triggered cytokine production through promoting p65 ubiquitination and degradation; PMID 31432514
